Regulator: IGHMBP2 (immunoglobulin mu DNA binding protein 2)
Species: Homo sapiens
Database: CollecTRI2
Regulator class: candidate transcription cofactor
Content: signed links from curated resources and from text mining of abstracts (ExTRI2); counts in brackets are statements of an increase or a decrease

Activated targets (4):
- APOA1 (apolipoprotein A1): ExTRI2; PMID 9507986
- HFM1 (helicase for meiosis 1): ExTRI2; PMID 36480289
- IGF2BP1 (insulin like growth factor 2 mRNA binding protein 1): ExTRI2; PMID 29928949
- ZBP1 (Z-DNA binding protein 1): ExTRI2; PMID 29928949

Repressed targets (2):
- CDH1 (cadherin 1): ExTRI2 (0 up, 2 down); PMID 25881701
- ATF4 (activating transcription factor 4): ExTRI2 (0 up, 2 down); PMID 38168189

Targets with no sign in the literature, given a positive sign by the database's default rules (1):
- IGHD (immunoglobulin heavy constant delta): ExTRI2; PMID 9439975
